List of genes involved in Toll-like receptor pathway generated by KEGG of the differently expressed genes between Cryptocaryon irritans-infected and non-infected S
Transcriptomic analysis reveals the key immune-related signalling pathways of Sebastiscus marmoratus in response to infection with the parasitic ciliate Cryptocaryon irritans. Fei Yin, et al. Parasit Vectors. 2017;10:576. PMC5697091, Fig. 7

List of genes involved in Toll-like receptor pathway generated by KEGG of the differently expressed genes between Cryptocaryon irritans-infected and non-infected S. marmoratus, 24 h (group B) and 48 h (group C) post-challenge and uninfected fish were sampled as control (group A). a group B vs group A; b group C vs group A. Red indicates significantly increased expression; green indicates significantly decreased expression, and pink indicates unchanged expression. Blue denotes genes that were not identified in the expression profile analysis

Automatic matches of the figure's words to Homo sapiens gene names (unchecked): TLR2, RAC1, IL16, TLR6, TIRAP, FADD, LBP, CD14, TAB2, IRAK4, TLR4, MYD88, TRAF6, CD40, CD80, CD86, PDC, CTSK, CPO, TLR9, IRF3, TLR3, TRAF3, IRF7
